Reaction: 5alpha-cholesta-7,24-dien-3beta-ol = zymosterol
Mass and charge balanced.
Compounds:
- 5alpha-cholesta-7,24-dien-3beta-ol (MNXM730468; chebi:16290), C27H44O, charge 0, SMILES CC(C)=CCC[C@@H](C)[C@H]1CC[C@H]2C3=CC[C@H]4C[C@@H](O)CC[C@]4(C)[C@H]3CC[C@]12C
- zymosterol (MNXM738369; chebi:18252), C27H44O, charge 0, SMILES CC(C)=CCC[C@@H](C)[C@H]1CC[C@H]2C3=C(CC[C@]12C)[C@@]1(C)CC[C@H](O)C[C@@H]1CC3

The same reaction in each source database:
- BiGG: 5alpha-Cholesta-7,24-dien-3beta-ol = Zymosterol C27H44O
- KEGG: Zymosterol <=> 5alpha-Cholesta-7,24-dien-3beta-ol
- MetaCyc: 5alpha-cholesta-7,24-dien-3beta-ol <=> zymosterol
- Rhea: zymosterol = 5alpha-cholesta-7,24-dien-3beta-ol
- SABIO-RK: Zymosterol = 5alpha-Cholesta-7,24-dien-3beta-ol
- ModelSEED: Zymosterol = 5alpha-Cholesta-7,24-dien-3beta-ol
- VMH: zymosterol => 5alpha-cholesta-7,24-dien-3beta-ol

Names: Delta8,24-cholestadien-3beta-ol delta7-delta8-isomerase; 3-beta-hydroxysteroid-delta(8),delta(7)-isomerase; delta8,24-cholestadien-3beta-ol delta7-delta8-isomerase; delta8,24-Cholestadien-3beta-ol delta7-delta8-isomerase; R04804; RXN66-320.e; RXN66-320.r; cholestenol Delta-isomerase
EC numbers: 5.3.3.5 (cholestenol Delta-isomerase)
Source identifiers: BiGG CHLSTI_1, BiGG EBP1r, KEGG R04804, MetaCyc RXN66-320, Rhea 33999, SABIO-RK 4455, ModelSEED rxn03281, ModelSEED rxn38680, ModelSEED rxn38681, VMH EBP1r, VMH HMR_1512
MetaNetX MNXR148979
